Organism: Homo sapiens

Regulation collected from pathway and interaction resources:
1. AR (Androgen receptor) regulates transcription of [this gene product] [HTRIdb; PMID 20610535]
2. FOXP3 (Forkhead box protein P3) regulates transcription of [this gene product] [HTRIdb; PMID 20554955]
3. GATA3 (Trans-acting T-cell-specific transcription factor GATA-3) induces transcription of [this gene product] [DoRothEA-A, HTRI, HTRIdb, PAZAR, DoRothEA confidence A; PMID 19559773]
4. hsa-miR-324-5p targets the mRNA of [this gene product] [miRTarBase; PMID 31778188, 33061453]
5. hsa-miR-21 targets the mRNA of [this gene product] [miRTarBase, ncRDeathDB; PMID 25589783]
6. hsa-miR-21* targets the mRNA of [this gene product] [ncRDeathDB; PMID 25589783]
7. Binding partners, no direction known: CUL1 [HINT, InnateDB, SPIKE; PMID 17098746, 22113614, 33961781, 21145461, 17145710]; RBX1 [HINT, SPIKE; PMID 17098746, 22113614, 33961781, 17145710]; SKP1 [HINT, IntAct, SPIKE; PMID 17098746, 20596027, 22113614, 22632967, 33961781, 25416956, 29892012, 31515488, 17145710]

Intercellular roles and location: intracellular, receptor

Target: FBXO11
Identifier: Q86XK2
Protein name: F-box only protein 11